Organism: Homo sapiens

Ligands in cell-cell communication lists:
- Adenosine triphosphate: listed by MEBOCOST, MetaLinksDB; metabolite receptor; metabolite activation; metabolite inhibition; metabolite binding; score 987; PMID 24335194
- Uridine triphosphate: listed by MEBOCOST, MetaLinksDB; metabolite receptor; metabolite activation; metabolite binding; score 979; PMID 24335194
- ADP: listed by MetaLinksDB; metabolite activation; score 919
- AGT (Angiotensinogen): listed by NicheNet v1; predicted
- APLN (Apelin): listed by NicheNet v1; predicted
- C5 (Complement C5): listed by NicheNet v1; predicted
- CCL19 (C-C motif chemokine 19): listed by NicheNet v1; predicted
- CCL20 (C-C motif chemokine 20): listed by NicheNet v1; predicted
- CCL21 (C-C motif chemokine 21): listed by NicheNet v1; predicted
- CCL25 (C-C motif chemokine 25): listed by NicheNet v1; predicted
- CCL27 (C-C motif chemokine 27): listed by NicheNet v1; predicted
- CCL28 (C-C motif chemokine 28): listed by NicheNet v1; predicted
- CCL5 (C-C motif chemokine 5): listed by NicheNet v1; predicted
- CORT (Cortistatin): listed by NicheNet v1; predicted
- CXCL10 (C-X-C motif chemokine 10): listed by NicheNet v1; predicted
- CXCL11 (C-X-C motif chemokine 11): listed by NicheNet v1; predicted
- CXCL12 (Stromal cell-derived factor 1): listed by NicheNet v1; predicted
- CXCL13 (C-X-C motif chemokine 13): listed by NicheNet v1; predicted
- CXCL16 (C-X-C motif chemokine 16): listed by NicheNet v1; predicted
- CXCL2 (C-X-C motif chemokine 2): listed by NicheNet v1; predicted
- CXCL3 (C-X-C motif chemokine 3): listed by NicheNet v1; predicted
- CXCL5 (C-X-C motif chemokine 5): listed by NicheNet v1; predicted
- CXCL6 (C-X-C motif chemokine 6): listed by NicheNet v1; predicted
- CXCL9 (C-X-C motif chemokine 9): listed by NicheNet v1; predicted
- GAL (Galanin peptides): listed by NicheNet v1; predicted
- Guanosine triphosphate: listed by MetaLinksDB; metabolite activation; metabolite binding; score 900
- INSL5 (Insulin-like peptide INSL5): listed by NicheNet v1; predicted
- NPY (Pro-neuropeptide Y): listed by NicheNet v1; predicted
- PDYN (Proenkephalin-B): listed by NicheNet v1; predicted
- PENK (Proenkephalin-A): listed by NicheNet v1; predicted
- PF4 (Platelet factor 4): listed by NicheNet v1; predicted
- PMCH (Pro-MCH): listed by NicheNet v1; predicted
- PNOC (Prepronociceptin): listed by NicheNet v1; predicted
- POMC (Pro-opiomelanocortin): listed by NicheNet v1; predicted
- PPBP (Platelet basic protein): listed by NicheNet v1; predicted
- PPY (Pancreatic polypeptide prohormone): listed by NicheNet v1; predicted
- PYY (Peptide YY): listed by NicheNet v1; predicted
- RLN3 (Relaxin-3): listed by NicheNet v1; predicted
- SAA1 (Serum amyloid A-1 protein): listed by NicheNet v1; predicted
- SST (Somatostatin): listed by NicheNet v1; predicted
- Trichloroethylene: listed by MetaLinksDB; metabolite inhibition; score 700
- Uridine 5'-diphosphate: listed by MetaLinksDB; metabolite activation; score 836

Receptor: P2RY4
Protein name: P2Y purinoceptor 4